Nr1i2 (nuclear receptor subfamily 1, group I, member 2)
Mus musculus, TRRUST v2

Content: regulatory links found by sentence-based text mining and checked by hand

Activated targets (6):
- Cyp3a11 (cytochrome P450, family 3, subfamily a, polypeptide 11): PMID 12805410, 23160821, 24853400
- Cdkn1a (cyclin dependent kinase inhibitor 1A): PMID 20531417
- Cyp2c29 (cytochrome P450, family 2, subfamily c, polypeptide 29): PMID 23160821
- Insig1 (insulin induced gene 1): PMID 18187584
- Cyp24a1 (cytochrome P450, family 24, subfamily a, polypeptide 1): PMID 18981260
- Akr1b7 (aldo-keto reductase family 1, member B7): PMID 19542321

Repressed targets (1):
- E2f1 (E2F transcription factor 1): PMID 20531417

Targets, direction not stated (5):
- Cd36 (CD36 molecule): PMID 16556603
- Cyp2b10 (cytochrome P450, family 2, subfamily b, polypeptide 10): PMID 12571232
- Cyp3a41a (cytochrome P450, family 3, subfamily a, polypeptide 41A): PMID 12606758, 21920351
- Msx2 (msh homeobox 2): PMID 17875939
- Ppara (peroxisome proliferator activated receptor alpha): PMID 19708687
